Riboflavin biosynthesis in Chlorobium luteolum (strain DSM 273 / BCRC 81028 / 2530) (Pelodictyon luteolum)

Class: Cofactor biosynthesis

Sub-pathway: 2-hydroxy-3-oxobutyl phosphate from D-ribulose 5-phosphate
Step 1 of 1: Riboflavin biosynthesis protein RibBA, gene ribBA (Plut_1591), UniProt Q3B2I6, EC 4.1.99.12, 3.5.4.25
  D-ribulose 5-phosphate = (2S)-2-hydroxy-3-oxobutyl phosphate + formate + H(+) [RHEA:18457]
  GTP + 4 H2O = 2,5-diamino-6-hydroxy-4-(5-phosphoribosylamino)-pyrimidine + formate + 2 phosphate + 3 H(+) [RHEA:23704]
  Cofactors: Mg(2+), Mn(2+), Zn(2+)
  Function: Catalyzes the conversion of D-ribulose 5-phosphate to formate and 3,4-dihydroxy-2-butanone 4-phosphate.
  Function: Catalyzes the conversion of GTP to 2,5-diamino-6-ribosylamino-4(3H)-pyrimidinone 5'-phosphate (DARP), formate and pyrophosphate.
  Evidence for the pathway: by sequence model

Sub-pathway: 5-amino-6-(D-ribitylamino)uracil from GTP
Step 1 of 4: Riboflavin biosynthesis protein RibBA, gene ribBA (Plut_1591), UniProt Q3B2I6, EC 4.1.99.12, 3.5.4.25
  D-ribulose 5-phosphate = (2S)-2-hydroxy-3-oxobutyl phosphate + formate + H(+) [RHEA:18457]
  GTP + 4 H2O = 2,5-diamino-6-hydroxy-4-(5-phosphoribosylamino)-pyrimidine + formate + 2 phosphate + 3 H(+) [RHEA:23704]
  Cofactors: Mg(2+), Mn(2+), Zn(2+)
  Evidence for the pathway: by sequence model

Sub-pathway: riboflavin from 2-hydroxy-3-oxobutyl phosphate and 5-amino-6-(D-ribitylamino)uracil
Step 1 of 2: 6,7-dimethyl-8-ribityllumazine synthase, gene ribH (Plut_1989), UniProt Q3B1F0, EC 2.5.1.78
  (2S)-2-hydroxy-3-oxobutyl phosphate + 5-amino-6-(D-ribitylamino)uracil = 6,7-dimethyl-8-(1-D-ribityl)lumazine + phosphate + 2 H2O + H(+) [RHEA:26152]
  Evidence for the pathway: by sequence model
